# Selective serotonin reuptake inhibitor (SSRI)
KEGG drug group DG01659

Class
  Neuropsychiatric agent

Members
  D06367  Zimeldine hydrochloride (USAN)
  Fluoxetine
  D00326  Fluoxetine (USAN/INN)
  D00823  Fluoxetine hydrochloride (JAN/USP)  <US>
  Citalopram
  D07704  Citalopram (USP/INN)
  D00822  Citalopram hydrobromide (USP)  <US>
  D07705  Citalopram hydrochloride
  Paroxetine
  D02362  Paroxetine (USP/INN)
  D02260  Paroxetine hydrochloride hemihydrate (USP); Paroxetine hydrochloride hydrate (JP19)  <JP/US>
  D05374  Paroxetine hydrochloride (USP)  <US>
  D05375  Paroxetine mesylate (USAN)  <US>
  Sertraline
  D02360  Sertraline (INN)
  D00825  Sertraline hydrochloride (JAN/USP)  <JP/US>
  D02787  Alaproclate (USAN/INN)
  Fluvoxamine
  D07984  Fluvoxamine (INN)
  D00824  Fluvoxamine maleate (JP19/USP)  <JP/US>
  D04105  Etoperidone hydrochloride (USAN)
  Escitalopram
  D07913  Escitalopram (INN)
  D02567  Escitalopram oxalate (JAN/USP)  <JP/US>
  D03649  Dapoxetine hydrochloride (USAN)
  D05491  Pirandamine hydrochloride (USAN)
